H3f3a (MGI:MGI:1097686)
GO-CAM causal activity model. Organism: Mus musculus.

Annotated activities:
- H3f3a acts causally upstream of or within spermatogenesis [PMID 25675407]
- H3f3a acts causally upstream of or within cell population proliferation (acts on population of early embryonic cell (metazoa)) [PMID 26159997]
- H3f3a acts causally upstream of or within osteoblast differentiation [PMID 22705305]
- H3f3a acts causally upstream of or within pericentric heterochromatin formation [PMID 26159997]
- H3f3a acts causally upstream of or within negative regulation of chromosome condensation [PMID 23903189]
- H3f3a acts causally upstream of or within multicellular organism growth [PMID 25675407]
- H3f3a acts causally upstream of or within muscle cell differentiation [PMID 22705305]
- H3f3a acts causally upstream of or within single fertilization [PMID 25675407]
- H3f3a acts causally upstream of or within oogenesis [PMID 25675407]
- H3f3a acts causally upstream of or within subtelomeric heterochromatin formation [PMID 26159997]
Other statements:
- H3f3a (located in Barr body) [PMID 15657431]